Pathway figure: miR-181 targets CTDSPL, which modulates the cell cycle effector E2F1
Paper: The miR-181 family promotes cell cycle by targeting CTDSPL, a phosphatase-like tumor suppressor in uveal melanoma. Leilei Zhang, et al. J Exp Clin Cancer Res. 2018;37:15. PMC5791374, F6
Text mining of the figure suggests these Homo sapiens genes: CTDSPL, E2F1, UBE2L3, RB1, WARS1

Caption: miR-181 targets CTDSPL, which modulates the cell cycle effector E2F1. Schematic representation of the pathway modulated by miR-181 in UM cells progressing through the cell cycle. miR-181 overexpression in UM cells induces progression through the G1/S transition and promotes S-phase entry. Thus, miR-181 induces cell cycle progression by repressing the downstream target CTDSPL, which in turn results in the phosphorylation of RB and an accumulation of the downstream cell cycle effector E2F1
